Pathway figure: Biosynthetic pathway for gonadal steroid hormones
Paper: A Role for the Androgen Metabolite, 5alpha Androstane 3beta, 17beta Diol (3β-Diol) in the Regulation of the Hypothalamo-Pituitary–Adrenal Axis. Robert J. Handa, et al. Front Endocrinol (Lausanne). 2011;2:65. PMC3355903, F1
Automatic matches of the figure's words to Homo sapiens gene names (unchecked): CYP11A1, AR, DIO1, ESR2, SERPINB3, CYP2B6, HSD17B1, CHST3, DHRS9, HSD3B1, DIDO1

Caption: Biosynthetic pathway for gonadal steroid hormones. (A) Shows known enzymes and intermediates leading to the synthesis of estrogens and androgens from cholesterol. (B) Shows the metabolic steps of dihydrotestosterone processing putatively involved in pre-receptor regulation of ERbeta activation. 3α-Diol = 5α androstane 3α, 17β Diol; 3β Diol = 5α androstane 3β, 17β Diol, RL-HSD = 11-cis-retinol dehydrogenase like 3α-HSD.
